Caption: Model of RET/PTC-mediated TRAF activation. RET/PTC dimers exhibit a greater affinity for TRAF2 and TRAF6 than RET/PTC monomers. The TRAF interaction with RET/PTC does not require an active conformation of the kinase domain. However, TRAF activation does require an active kinase domain conformation, which most likely induces TRAF oligomerization to promote NIK and NF-κB-mediated proinflammatory signaling. The RET/PTC-TRAF-NIK-NF-κB pathway is functionally distinct from Tyr-588-mediated RAS and PI3K signaling cascades that promote transformation.
Paper: Identification of Functionally Distinct TRAF Proinflammatory and Phosphatidylinositol 3-Kinase/Mitogen-activated Protein Kinase/Extracellular Signal-regulated Kinase Kinase (PI3K/MEK) Transforming Activities Emanating from RET/PTC Fusion Oncoprotein. Josephine H. F. Wixted, et al. J Biol Chem. 2012 Feb 3;287(6):3691-3703. PMC3281745, F7
Pathway figure: RET/PTC-mediated TRAF activation
